MNXR189967: Alpha-N-Acetylgalactosaminidase

Reaction: N-Acetyl-D-galactosaminyl-N-Acetyl-D-galactosaminyl-1,3-D-galactosyl-1,4-D-galactosyl-1,4-D-glucosylceramide (MNXM1104413) + H2O (WATER) = Globoside (homo sapiens) (MNXM1104520) + N-acetyl-D-galactosamine (MNXM1105933)
Not balanced or not checked.
Compounds:
- N-Acetyl-D-galactosaminyl-N-Acetyl-D-galactosaminyl-1,3-D-galactosyl-1,4-D-galactosyl-1,4-D-glucosylceramide (MNXM1104413; biggM:M02197), C53H92N3O28*, charge 0, SMILES [*]C(=O)N[C@@H](CO[C@@H]1O[C@H](CO)[C@@H](O[C@@H]2O[C@H](CO)[C@H](O[C@H]3O[C@H](CO)[C@H](O)[C@H](O[C@@H]4O[C@H](CO)[C@H](O)[C@H](O[C@H]5O[C@H](CO)[C@H](O)[C@H](O)[C@H]5NC(C)=O)[C@H]4NC(C)=O)[C@H]3O)[C@H](O)[C@H]2O)[C@H](O)[C@H]1O)[C@H](O)/C=C/CCCCCCCCCCCCC
- H2O (WATER; mnx:WATER), H2O, charge 0, SMILES [H]O[H]
- Globoside (homo sapiens) (MNXM1104520; biggM:gbside_hs), C45H79N2O23*, charge 0, SMILES [*]C(=O)N[C@@H](CO[C@@H]1O[C@H](CO)[C@@H](O[C@@H]2O[C@H](CO)[C@H](O[C@H]3O[C@H](CO)[C@H](O)[C@H](O[C@@H]4O[C@H](CO)[C@H](O)[C@H](O)[C@H]4NC(C)=O)[C@H]3O)[C@H](O)[C@H]2O)[C@H](O)[C@H]1O)[C@H](O)/C=C/CCCCCCCCCCCCC
- N-acetyl-D-galactosamine (MNXM1105933; chebi:28037), C8H15NO6, charge 0, SMILES CC(=O)N[C@H]1C(O)O[C@H](CO)[C@H](O)[C@@H]1O

The same reaction in each source database:
- BiGG HMR_0811 (Alpha-N-Acetylgalactosaminidase): N-Acetyl-D-galactosamine + Globoside (homo sapiens) = H2O H2O + N-Acetyl-D-galactosaminyl-N-Acetyl-D-galactosaminyl-1,3-D-galactosyl-1,4-D-galactosyl-1,4-D-glucosylceramide
